E3 ubiquitin ligase: Lnx1 (ligand of numb-protein X 1)
Species: Mus musculus
Database: UbiBrowser, known E3 ligase substrates
Description: E3 family: RING

Substrates (2):
- Gjd2 (gap junction protein, delta 2): Our results suggest that a LNX protein mediates ubiquitination of Cx36 at neuronal gap junctions, with consequent Cx36 internalization, and may thereby contribute to intracellular mechanisms that govern the recently identified modifiability of synaptic transmission at electrical synapses.; PMID 30295974
- Numb (NUMB endocytic adaptor protein): PMID 22199232
